MNXR105479: Glycoside-Pentoside-Hexuronide (GPH):Cation Symporter

Reaction: 2 Na(+) (MNXM27) [side 1] + Taurochenodeoxycholate (MNXM731820) [side 1] = 2 Na(+) (MNXM27) [side 2] + Taurochenodeoxycholate (MNXM731820) [side 2]
Mass and charge balanced. Transport between compartments.
Compounds:
- Na(+) (MNXM27; chebi:29101), Na, charge 1, SMILES [Na+]
- Taurochenodeoxycholate (MNXM731820; biggM:tdchola), C26H45NO6S, charge 0, SMILES C[C@H](CCC(=O)NCCS(=O)(=O)O)C1CCC2C3C(CC[C@@]21C)[C@@]1(C)CC[C@@H](O)CC1C[C@H]3O
EC numbers: 2.A.28.1.1

The same reaction in each source database:
- BiGG r1497 (Glycoside-Pentoside-Hexuronide (GPH):Cation Symporter): 2 Sodium [cytosol] + Taurochenodeoxycholate [cytosol] = 2 Sodium [extracellular] + Taurochenodeoxycholate [extracellular]
